A drug group

Class:
- Blood modifier agent
- DG01950  Antithrombotic agent

The drug group described above: Thrombin inhibitor
KEGG drug group DG01511

Members:
- D03692  Desirudin (USAN/INN)
- D06880  Lepirudin (INN)
- Argatroban
- C04931  Argatroban
- D00181  Argatroban (USP); Argatroban hydrate (JP18)  <JP/US>
- D07143  Melagatran (INN)
- D01981  Ximelagatran (JAN/USAN/INN)
- Bivalirudin
- D03136  Bivalirudin (USAN/INN)
- D11280  Bivalirudin trifluoroacetate (USAN)  <US>
- Dabigatran
- D09707  Dabigatran (USAN/INN)
- D07144  Dabigatran etexilate (USAN/INN)
- D07082  Dabigatran etexilate mesylate (USAN); Dabigatran etexilate methanesulfonate (JAN)  <JP/US>
- D03722  Efegatran sulfate (USAN)
- D03728  Napsagatran (USAN)

Comment:
- ATC code: B01AE
